Cyp27b1 (MGI:MGI:1098274)
GO-CAM causal activity model. Organism: Mus musculus.

Annotated activities:
- Cyp27b1 acts causally upstream of or within calcium ion transport [mutant phenotype: PMID 12205031]
Other statements:
- Cyp27b1 (located in mitochondrion (part of brain)) [high throughput direct assay: PMID 14651853]
- Cyp27b1 (located in mitochondrion (part of liver)) [high throughput direct assay: PMID 14651853]
- Cyp27b1 (located in mitochondrion (part of metanephros)) [high throughput direct assay: PMID 14651853]
- Cyp27b1 (located in mitochondrion) [high throughput direct assay: PMID 18614015]